Relations of Homo sapiens tetracosanoyl-CoA in Recon X, through Pathway Commons
The pairs below are inferred automatically from reactions and complexes. Any citations are for those, not for the pair itself.

tetracosanoyl-CoA is produced from 3-oxohexacosanoyl-CoA [PMID 1679347]; coenzyme A(4-) [PMID 1679347, 9153233, 10092594, 10578051, 15292367, 16103133 and 1 more]; hexacosanoyl-CoA; tetracosanoate [PMID 9153233, 10092594, 10578051, 15292367, 16103133, 16940157].
tetracosanoyl-CoA is used to produce ATP(4-) [PMID 15292367]; acetyl-CoA(4-); coenzyme A(4-) [PMID 9153233, 10092594, 10578051, 15292367, 16103133, 16940157]; hydrogen peroxide; icosanoyl-CoA; tetracosanoate [PMID 9153233, 10092594, 10578051, 15292367, 16103133, 16940157].
tetracosanoyl-CoA reacts with (R)-carnitine; Diphosphate [PMID 15292367]; adenosine 5'-monophosphate [PMID 15292367]; coenzyme A(4-).